Organism: Mycolicibacterium paratuberculosis (strain ATCC BAA-968 / K-10) (Mycobacterium paratuberculosis)

Member: Pup--protein ligase, gene pafA (MAP_1833c), UniProt Q73YX0, EC 6.3.1.19
  ATP + [prokaryotic ubiquitin-like protein]-L-glutamate + [protein]-L-lysine = ADP + phosphate + N(6)-([prokaryotic ubiquitin-like protein]-gamma-L-glutamyl)-[protein]-L-lysine.
  Function: Catalyzes the covalent attachment of the prokaryotic ubiquitin-like protein modifier Pup to the proteasomal substrate proteins, thereby targeting them for proteasomal degradation. This tagging system is termed pupylation. The ligation reaction involves the side-chain carboxylate of the C-terminal glutamate of Pup and the side-chain amino group of a substrate lysine.
  Evidence for the pathway: by sequence model

Pathway: protein pupylation (protein modification) in Mycolicibacterium paratuberculosis (strain ATCC BAA-968 / K-10) (Mycobacterium paratuberculosis).
